(R)-3-aminoisobutyric acid (Homo sapiens): relations recorded in Recon X
The pairs below are inferred automatically from reactions and complexes. Any citations are for those, not for the pair itself.

(R)-3-aminoisobutyric acid is produced from 2-methyl-3-oxopropanoate [PMID 5773299]; 3-ureidoisobutyric acid [PMID 5773299, 11508704]; L-alanine [PMID 5773299]; L-glutamate(1-) [PMID 5773299].
(R)-3-aminoisobutyric acid is used to produce 2-methyl-3-oxopropanoate [PMID 5773299]; L-alanine [PMID 5773299]; L-glutamate(1-) [PMID 5773299].
(R)-3-aminoisobutyric acid reacts with 2-oxoglutarate(2-) [PMID 5773299]; pyruvate [PMID 5773299].